Subunit: PRKAR2A
Organism: Homo sapiens

Complexes listed under this subunit:
1. PRKAR2A x2, RUNX1T1 [PDB; PDB:2kyg]
2. PRKAR2A x2 [PDB; PDB:2izx, PDB:5h78]
3. PRKAR2A x12, AKAP7 x6 [PDB; PDB:4zp3]
4. PKA (RII-alpha and RII-beta)-AKAP5-ADRB1 complex: ADRB1, PRKAR2A, AKAP5, PRKAR2B [CORUM; PMID 16940053]